Reaction: UDPglucose:(25S)-5beta-spirostan-3beta-ol 3-O-beta-glucosyltransferase
KEGG reaction R04359

Equation
UDP-glucose + Sarsasapogenin <=> UDP + Asparagoside A

Compounds
UDP (C00015, C9H14N2O12P2)
UDP-glucose (C00029, C15H24N2O17P2)
Sarsasapogenin (C03963, C27H44O3)
Asparagoside A (C08886, C33H54O8)

Substrate-product pairs
UDP / UDP-glucose (RC00005)
Sarsasapogenin / Asparagoside A (RC00049)

Enzymes
sarsapogenin 3beta-glucosyltransferase (EC 2.4.1.193)

Cross-references
RHEA: 14464
